Relations of Homo sapiens NUDT4 in Comparative Toxicogenomics Database, through Pathway Commons
Gene-to-gene relations here were derived automatically, often by joining two papers through a shared chemical. They need not mean that one gene acts on the other.

NUDT4 has its expression controlled by INS [PMID 28628672]; NOG [PMID 27188386]; PPARA [PMID 19710929].
NUDT4 has its state changed by ABCC1 [PMID 12018890, 23052202, 26598702]; AQP9 [PMID 15336539, 16968895, 19100828, 23563754, 25953102, 26598702]; CSF3 [PMID 22940758, 26598702]; SLC2A1 [PMID 17064664, 26598702].
NUDT4 is affected by (-)-epigallocatechin 3-gallate [PMID 22079256]; 3-isobutyl-1-methyl-7H-xanthine [PMID 28628672]; 4,4'-sulfonyldiphenol [PMID 28628672]; Arsenic Trioxide [PMID 26598702]; Bisphenol B [PMID 34186270]; all-trans-retinoic acid [PMID 23724009, 33167477]; benzo[a]pyrene [PMID 17942131, 20106945, 21632981, 26238291, 27901495]; benzo[a]pyrene diol epoxide I [PMID 26238291]; bisphenol A [PMID 28628672]; bisphenol F [PMID 28628672]; carbamazepine [PMID 25979313]; copper(II) sulfate [PMID 19549813]; cyclosporin A [PMID 27989131]; dexamethasone [PMID 28628672]; diethylstilbestrol [PMID 36621641]; dorsomorphin [PMID 27188386]; doxorubicin [PMID 29803840]; formaldehyde [PMID 23649840]; indometacin [PMID 28628672]; isotretinoin [PMID 20436886]; ivermectin [PMID 32959892]; ketoconazole [PMID 36621641]; leflunomide [PMID 28988120]; methylisothiazolinone [PMID 31629900]; methylmercury chloride [PMID 26272509].
NUDT4 is affected by nickel atom [PMID 25583101]; panobinostat [PMID 26272509, 27188386]; paracetamol [PMID 17942131, 26690555, 29067470]; phenobarbital [PMID 19159669]; pirinixic acid [PMID 19710929]; potassium chromate [PMID 22079256]; trichostatin A [PMID 24935251, 26272509, 27188386]; triclosan [PMID 29596926, 30510588]; urethane [PMID 28818685]; valproic acid [PMID 23179753, 23527032, 25979313, 29154799]; vorinostat [PMID 26272509, 27188386].